MNXR182839: TrnRxn_cpd30674

Reaction: sodium azide [side 1] = sodium azide [side 2]
Mass and charge balanced. Transport between compartments.
Compounds:
- sodium azide (MNXM161107; chebi:278547), N3Na, charge 0, SMILES [N-]=[N+]=[N-].[Na+]

The same reaction in each source database:
- ModelSEED rxn39236 (TrnRxn_cpd30674): Sodium azide [inside] = Sodium azide [outside]
